RHEA:10716: inositol-3-phosphate synthase

Enzyme classification: EC 5.5.1.4, inositol-3-phosphate synthase
Equation: D-glucose 6-phosphate = 1D-myo-inositol 3-phosphate
Left side:
- D-glucose 6-phosphate [D-glucopyranose 6-phosphate(2−)]: CHEBI:61548; formula C6H11O9P, charge -2; SMILES O=P([O-])([O-])OC[C@H]1OC(O)[C@H](O)[C@@H](O)[C@@H]1O
Right side:
- 1D-myo-inositol 3-phosphate [1D-myo-inositol 3-phosphate(2−)]: CHEBI:58401; formula C6H11O9P, charge -2; SMILES O=P([O-])([O-])O[C@@H]1[C@@H](O)[C@H](O)[C@@H](O)[C@H](O)[C@@H]1O
Reaction SMILES (left to right): O=P([O-])([O-])OC[C@H]1OC(O)[C@H](O)[C@@H](O)[C@@H]1O>>O=P([O-])([O-])O[C@@H]1[C@@H](O)[C@H](O)[C@@H](O)[C@H](O)[C@@H]1O
Status: approved, chemically balanced.
Gene Ontology function: GO:0004512 inositol-3-phosphate synthase activity
Cross-references: MetaCyc MYO-INOSITOL-1-PHOSPHATE-SYNTHASE-RXN; Reactome R-HSA-1855178.4; KEGG R07324

Enzymes curated in Swiss-Prot (37 proteins, 33 organisms):
- Arabidopsis thaliana (Mouse-ear cress): IPS1, Inositol-3-phosphate synthase isozyme 1 (P42801; experimental; PMID:20215587); IPS2, Inositol-3-phosphate synthase isozyme 2 (Q38862; experimental; PMID:20215587); IPS3, Probable inositol 3-phosphate synthase isozyme 3 (Q9LX12; experimental; PMID:20215587)
- Bacteroides thetaiotaomicron (strain ATCC 29148 / DSM 2079 / JCM 5827 / CCUG 10774 / NCTC 10582 / VPI-5482 / E50): BT_1526, Inositol-3-phosphate synthase 1 (Q8A7J8; experimental; PMID:35725777)
- Bos taurus (Bovine): ISYNA1, Inositol-3-phosphate synthase 1 (Q2NL29; experimental; PMID:885873)
- Corynebacterium glutamicum (strain ATCC 13032 / DSM 20300 / JCM 1318 / BCRC 11384 / CCUG 27702 / LMG 3730 / NBRC 12168 / NCIMB 10025 / NRRL B-2784 / 534): ino-1, Inositol-3-phosphate synthase (Q8NLE6; experimental; PMID:30270521)
- Drosophila melanogaster (Fruit fly): Inos, Inositol-3-phosphate synthase (O97477; experimental; PMID:11121586)
- Homo sapiens (Human): ISYNA1, Inositol-3-phosphate synthase 1 (Q9NPH2; experimental; PMID:15024000, PMID:23902760)
- Rattus norvegicus (Rat): Isyna1, Inositol-3-phosphate synthase 1 (Q6AYK3; experimental; PMID:23504145, PMID:6773943, PMID:885873)
- Saccharomyces cerevisiae (strain ATCC 204508 / S288c) (Baker's yeast): INO1, Inositol-3-phosphate synthase (P11986; experimental; PMID:14684747, PMID:23902760)
- Trypanosoma brucei brucei: INO1, Inositol-3-phosphate synthase (Q5QQ46; experimental; PMID:16824097)
- Brassica napus (Rape): Inositol-3-phosphate synthase (Q96348; by similarity)
- Candida albicans (strain SC5314 / ATCC MYA-2876) (Yeast): INO1, Inositol-3-phosphate synthase (P42800; by similarity)
- Candida glabrata (strain ATCC 2001 / BCRC 20586 / JCM 3761 / NBRC 0622 / NRRL Y-65 / CBS 138) (Yeast) (Nakaseomyces glabratus): INO1, Inositol-3-phosphate synthase (Q6FQI1; by similarity)
- Citrus paradisi (Grapefruit): Inositol-3-phosphate synthase (P42802; by similarity)
- Cryptococcus neoformans (strain H99 / ATCC 208821 / CBS 10515 / FGSC 9487) (Cryptococcus neoformans var. grubii serotype A): INO1, Inositol-3-phosphate synthase (J9VYL3; curator inference; PMID:21398509)
- Dictyostelium discoideum (Social amoeba): ino1, Inositol-3-phosphate synthase (Q54N49; by similarity)
- Hordeum vulgare (Barley): Inositol-3-phosphate synthase (O65195; by similarity)
- Macaca fascicularis (Crab-eating macaque) (Cynomolgus monkey): ISYNA1, Inositol-3-phosphate synthase 1 (Q4R6E3; by similarity)
- Mesembryanthemum crystallinum (Common ice plant) (Cryophytum crystallinum): Inositol-3-phosphate synthase (Q40271; by similarity)
- Mus musculus (Mouse): Isyna1, Inositol-3-phosphate synthase 1 (Q9JHU9; by similarity)
- Mycobacterium tuberculosis (strain ATCC 25618 / H37Rv): ino1, Inositol-3-phosphate synthase (P9WKI1; by similarity)
- Mycobacterium tuberculosis (strain CDC 1551 / Oshkosh): ino1, Inositol-3-phosphate synthase (P9WKI0; by similarity)
- Mycolicibacterium smegmatis (strain ATCC 700084 / mc(2)155) (Mycobacterium smegmatis): ino1, Inositol-3-phosphate synthase (A0R7G6; by similarity)
- Nicotiana paniculata: INPS1, Inositol-3-phosphate synthase (Q9SSV4; by similarity)
- Nicotiana tabacum (Common tobacco): Inositol-3-phosphate synthase (Q9LW96; by similarity)
- Oryza sativa subsp. japonica (Rice): RINO1, Inositol-3-phosphate synthase 1 (O64437; by similarity); RINO2, Inositol-3-phosphate synthase 1 (Q8S5N2; curator inference)
- Phaseolus vulgaris (Kidney bean) (French bean): Inositol-3-phosphate synthase (Q41107; by similarity)
- Plasmodium falciparum (isolate 3D7): INO1, Inositol-3-phosphate synthase 1 (Q8I3Y8; by similarity)
- Populus euphratica (Euphrates poplar): IPS1, Inositol-3-phosphate synthase 1 (C0HM53; curator inference; PMID:29579299)
- Sesamum indicum (Oriental sesame) (Sesamum orientale): Inositol-3-phosphate synthase (Q9FYV1; by similarity)
- Spirodela polyrhiza (Giant duckweed) (Lemna polyrhiza): TUR1, Inositol-3-phosphate synthase (P42803; by similarity)
- Triticum aestivum (Wheat): MIPS, Inositol-3-phosphate synthase (Q9S7U0; by similarity)
- Xenopus laevis (African clawed frog): isyna1-b, Inositol-3-phosphate synthase 1-B (Q6DDT1); isyna1-a, Inositol-3-phosphate synthase 1-A (Q7ZXY0)
- Zea mays (Maize): Inositol-3-phosphate synthase (Q9FPK7; by similarity)

Literature: PMID:11121586, PMID:15024000, PMID:20215587
